Transcriptomic Analysis of Ovine Hepatic Lymph Node Following Fasciola hepatica Infection – Inhibition of NK Cell and IgE-Mediated Signaling
Transcriptomic Analysis of Ovine Hepatic Lymph Node Following Fasciola hepatica Infection – Inhibition of NK Cell and IgE-Mediated Signaling. Amalia Naranjo-Lucena, et al. Front Immunol. 2021;12:687579. PMC8194261, F3

Crosstalk between DC and NK. Pathway represented with gene expression (log2 fold-change) values overlaid. Red shading indicates increased and green shading indicates decreased, while colour intensity indicates expression level. White and grey shading indicate not significantly differentially expressed and filtered out due to low expression, respectively. Solid and dashed lines represent direct and indirect interactions, respectively, between molecules. Open arrow means ‘translocate to’, solid arrow means ‘acts on’. Shapes indicate functional class of a gene product; vertical ellipse (transmembrane receptor), horizontal ellipse (transcription regulator), square (cytokines), circle (others), cogwheel (pathways). Double edge indicates complex or group. © 2000–2020 QIAGEN. All rights reserved.
